RSAD2: innate immunity interactions
Curated in InnateDB. Organism: Homo sapiens.

- IRF3 physically associates with RSAD2 promoter (physical association; RSAD2 DNA). chromatin immunoprecipitation assay, epithelial cell of lung, lung adenocarcinoma cell line, PMID 23596302